Organism: Corynebacterium glutamicum (strain ATCC 13032 / DSM 20300 / JCM 1318 / BCRC 11384 / CCUG 27702 / LMG 3730 / NBRC 12168 / NCIMB 10025 / NRRL B-2784 / 534)

Sub-pathway: D-glyceraldehyde 3-phosphate and glycerone phosphate from D-glucose
Step 2 of 4: Glucose-6-phosphate isomerase, gene pgi (Cgl0851), UniProt Q8NS31, EC 5.3.1.9
  alpha-D-glucose 6-phosphate = beta-D-fructose 6-phosphate [RHEA:11816]
  Location: Cytoplasm
  Evidence for the pathway: by sequence model
Step 3 of 4: ATP-dependent 6-phosphofructokinase, gene pfkA (Cgl1250), UniProt Q8NR14, EC 2.7.1.11
  beta-D-fructose 6-phosphate + ATP = beta-D-fructose 1,6-bisphosphate + ADP + H(+) [RHEA:16109]
  Cofactors: Mg(2+)
  Location: Cytoplasm
  Function: Catalyzes the phosphorylation of D-fructose 6-phosphate to fructose 1,6-bisphosphate by ATP, the first committing step of glycolysis.
  Evidence for the pathway: by sequence model
Step 4 of 4: Fructose-bisphosphate aldolase, gene fba (Cgl2770), UniProt P19537, EC 4.1.2.13
  beta-D-fructose 1,6-bisphosphate = D-glyceraldehyde 3-phosphate + dihydroxyacetone phosphate [RHEA:14729]
  Cofactors: Zn(2+)

Sub-pathway: D-glyceraldehyde 3-phosphate from glycerone phosphate
Step 1 of 1: Triosephosphate isomerase, gene tpiA (Cgl1586), UniProt P19583, EC 5.3.1.1
  D-glyceraldehyde 3-phosphate = dihydroxyacetone phosphate [RHEA:18585]
  Location: Cytoplasm
  Function: Involved in the gluconeogenesis. Catalyzes stereospecifically the conversion of dihydroxyacetone phosphate (DHAP) to D-glyceraldehyde-3-phosphate (G3P).
  Evidence for the pathway: by sequence model

Sub-pathway: pyruvate from D-glyceraldehyde 3-phosphate
Step 1 of 5: Glyceraldehyde-3-phosphate dehydrogenase, gene gap (Cgl1588), UniProt Q01651, EC 1.2.1.12
  D-glyceraldehyde 3-phosphate + phosphate + NAD(+) = (2R)-3-phospho-glyceroyl phosphate + NADH + H(+) [RHEA:10300]
  Location: Cytoplasm
  Function: Catalyzes the oxidative phosphorylation of glyceraldehyde 3-phosphate (G3P) to 1,3-bisphosphoglycerate (BPG) using the cofactor NAD. The first reaction step involves the formation of a hemiacetal intermediate between G3P and a cysteine residue, and this hemiacetal intermediate is then oxidized to a thioester, with concomitant reduction of NAD to NADH. The reduced NADH is then exchanged with the second NAD, and the thioester is attacked by a nucleophilic inorganic phosphate to produce BPG.
  Evidence for the pathway: curator inference
Step 2 of 5: Phosphoglycerate kinase, gene pgk (Cgl1587), UniProt Q01655, EC 2.7.2.3
  (2R)-3-phosphoglycerate + ATP = (2R)-3-phospho-glyceroyl phosphate + ADP [RHEA:14801]
  Location: Cytoplasm
Step 3 of 5: 2,3-bisphosphoglycerate-dependent phosphoglycerate mutase, gene gpmA (Cgl0402), UniProt Q8NTA5, EC 5.4.2.11
  (2R)-2-phosphoglycerate = (2R)-3-phosphoglycerate [RHEA:15901]
  Function: Catalyzes the interconversion of 2-phosphoglycerate and 3-phosphoglycerate.
  Evidence for the pathway: by sequence model
Step 4 of 5: Enolase, gene eno (Cgl0974), UniProt Q8NRS1, EC 4.2.1.11
  (2R)-2-phosphoglycerate = phosphoenolpyruvate + H2O [RHEA:10164]
  Cofactors: Mg(2+)
  Location: Cytoplasm. Secreted. Cell surface
  Function: Catalyzes the reversible conversion of 2-phosphoglycerate (2-PG) into phosphoenolpyruvate (PEP). It is essential for the degradation of carbohydrates via glycolysis.
  Evidence for the pathway: by sequence model
Step 5 of 5: Pyruvate kinase, gene pyk (Cgl2089), UniProt Q46078, EC 2.7.1.40
  pyruvate + ATP = phosphoenolpyruvate + ADP + H(+) [RHEA:18157]
  Cofactors: Mg(2+), K(+)

Pathway: glycolysis (carbohydrate degradation) in Corynebacterium glutamicum (strain ATCC 13032 / DSM 20300 / JCM 1318 / BCRC 11384 / CCUG 27702 / LMG 3730 / NBRC 12168 / NCIMB 10025 / NRRL B-2784 / 534).
